L-gulonate degradation (MetaCyc pathway; reactions matched in BKMS-react)

1. L-gulonate + NAD+ = D-fructuronate + NADH + H+
   enzyme: L-gulonate 5-dehydrogenase (EC 1.1.1.380)
   note: natural substrates
   ids: MetaCyc RXN-15920; BRENDA BR51167
Gene names in square brackets are Swiss-Prot proteins with that EC number.